MNXR119084: protein acetyllysine N-acetyltransferase

Reaction: nicotinamide + a [histone]-L-lysine + 2''-O-acetyl-ADP-D-ribose = N(6)-acetyl-L-lysine residue + NAD(+) + H2O
Mass and charge balanced.
Compounds:
- nicotinamide (MNXM216; chebi:17154), C6H6N2O, charge 0, SMILES NC(=O)C1=CC=CN=C1
- a [histone]-L-lysine (MNXM729234; metacycM:Histone-L-lysine), C6H13N2O*2, charge 1, SMILES [*]N[C@@H](CCCC[NH3+])C([*])=O
- 2''-O-acetyl-ADP-D-ribose (MNXM732228; chebi:83767), C17H23N5O15P2, charge -2, SMILES CC(=O)O[C@H]1C(O)O[C@H](COP(=O)([O-])OP(=O)([O-])OC[C@H]2O[C@@H](N3C=NC4=C(N)N=CN=C43)[C@H](O)[C@@H]2O)[C@H]1O
- N(6)-acetyl-L-lysine residue (MNXM726992; chebi:61930), C8H14N2O2*2, charge 0, SMILES [*]N[C@@H](CCCCNC(C)=O)C([*])=O
- NAD(+) (MNXM8; chebi:57540), C21H26N7O14P2, charge -1, SMILES NC(=O)C1=CC=C[N+]([C@@H]2O[C@H](COP(=O)([O-])OP(=O)([O-])OC[C@H]3O[C@@H](N4C=NC5=C4N=CN=C5N)[C@H](O)[C@@H]3O)[C@@H](O)[C@H]2O)=C1
- H2O (WATER; mnx:WATER), H2O, charge 0, SMILES [H]O[H]
EC numbers: 2.3.1.286 (protein acetyllysine N-acetyltransferase)

The same reaction in each source database:
- MetaCyc RXN-15025: a [histone]-N6-acetyl-L-lysine + NAD+ + H2O => a [histone]-L-lysine + 2''-O-acetyl-ADP-ribose + nicotinamide
